Compound: 2-(7'-Methylthio)heptylmalic acid
KEGG compound C17230
Also called: 2-(7'-Methylthio)heptylmalate

Properties
* Formula: C12H22O5S
* Exact mass: 278.1188
* Mol weight: 278.37

Reactions
* 2-Oxo-9-methylthiononanoic acid + Acetyl-CoA + H2O <=> 2-(7'-Methylthio)heptylmalic acid + CoA (R08644, EC 2.3.3.17)
* 2-(7'-Methylthio)heptylmalic acid <=> 3-(7'-Methylthio)heptylmalic acid (R08645, EC 4.2.1.170)

Pathways
* 2-Oxocarboxylic acid metabolism (map01210)

Cross-references
* PubChem: 96023638
* KNApSAcK: C00007650
* NIKKAJI: J2.806.128E
